sesquiterpenoid phytoalexins biosynthesis

Organisms with evidence: Hyoscyamus muticus
Source: MetaCyc

Identifier: PWY-2961
Synonyms: rishitin biosynthesis,3-hydroxylubimin biosynthesis; lubimin biosynthesis
Pathway class: Sesquiterpenoid Biosynthesis; Terpenoid Phytoalexin Biosynthesis
Linked pathways: (2E,6E)-farnesyl diphosphate -> trans, trans-farnesyl diphosphate biosynthesis
Expected taxonomic range: Magnoliopsida
Expected taxonomic range: Magnoliopsida

Reactions in order:
1. (2E,6E)-farnesyl diphosphate => (-)-vetispiradiene + diphosphate (EC 4.2.3.21; RXN-4823)
   enzyme: vetispiradiene synthase [Hyoscyamus muticus], encoded by VS1 (Q39978)
2. (-)-vetispiradiene + a reduced [NADPH-hemoprotein reductase] + oxygen => solavetivol + an oxidized [NADPH-hemoprotein reductase] + H2O (EC 1.14.-.-; RXN-4842)
   enzyme: vetispiradiene oxygenase [Hyoscyamus muticus], encoded by CYP71D55 (A6YIH8)
3. solavetivol + a reduced [NADPH-hemoprotein reductase] + oxygen => solavetivone + an oxidized [NADPH-hemoprotein reductase] + 2 H2O (RXN-11907)
   enzyme: solavetivol oxidase [Hyoscyamus muticus], encoded by CYP71D55 (A6YIH8)
4. solavetivone + a reduced unknown electron carrier + oxygen => 15-hydroxysolavetivone + an oxidized unknown electron carrier + H2O (EC 1.14.99.-; RXN-12828)
   no enzyme is linked to this step in the database
5. 15-hydroxysolavetivone => 2-dehydrolubimin (RXN-4843)
   no enzyme is linked to this step in the database
6. 2-dehydrolubimin + a reduced unknown electron carrier => lubimin + an oxidized unknown electron carrier (RXN-4844)
   no enzyme is linked to this step in the database
7. lubimin + oxygen + a reduced unknown electron carrier => 3-hydroxylubimin + H2O + an oxidized unknown electron carrier (EC 1.14.99.-; RXN-4845)
   no enzyme is linked to this step in the database
8. 3-hydroxylubimin => rishitin (RXN-4846)
   no enzyme is linked to this step in the database
9. 3-hydroxylubimin + a reduced unknown electron carrier => 3-hydroxy-15-dihydrolubimin + an oxidized unknown electron carrier (RXN-4848)
   no enzyme is linked to this step in the database
   follows step 7

Genes (2): VS1, CYP71D55
